Caption: Mechanistic Proposal for the “Non-Amide” Involved Reaction Pathway
Paper: A Highly
Selective Cobalt Catalyst for Primary Amine
Synthesis from Carboxylic Acids, Esters, and Vegetable Oils. Fairoosa Poovan, et al. J Am Chem Soc. 2025 Oct 15;148(6). PMC12921917, F3
Pathway figure: Mechanistic Proposal for the “Non-Amide” Involved Reaction Pathway
